Text mining of the figure suggests these Homo sapiens genes: ATG13, ATG5, ATG12, ATG14, BCL2, ATG7, ATG3
Text mining of the figure suggests these Mus musculus genes: Atg13, Atg5, Atg12, Atg14, Bcl2, Atg7, Atg3

Caption: Schematic model of the autophagy mechanism. The process begins with the formation of the ULK1 complex (ATG13 + FIP200), which leads to the initiation of the signaling pathway and activation of a second complex, PI3K (Beclin1 + P13K + ATG14 + p150 + Ambra 1). At this stage, BCL-2 is dissociated from Beclin1, and the PI3K complex is conducted to the phagophore membrane and initiates nucleation. ATG7 activation occurs, which will catalyze the conjugation of ATG5 and ATG12. The ATG5/ATG12 complex binds to ATG16L generating phagophore elongation. The ATG7 and ATG3 proteins generate the lipidation of LC3 I forming LC3 II, which conjugates to phosphatidylethanolamine and lead to the closure of phagophore, turning into an autophagosome. Finally, fusion with lysosomes occurs to form autolysosomes for degradation.
Paper: Hepatic LC3 II/I Ratio Is Not Modulated in Exercised Mice. Bruno Brieda MARAFON, et al. Physiol Res. 2020 Dec;69(6):1103-1111. PMC8549879, F1
Pathway figure: Hepatic LC3 II/I Ratio Is Not Modulated in Exercised Mice
